DOK2 (docking protein 2, 56kDa)
Signalling relations curated in SPIKE. Organism: Homo sapiens.

Interacts with: HSPA4L (Y2H) [PMID 17145710, 17353931]; LCK (IP) [PMID 16189514]; KIFBP (IP) [PMID 16189514, 16713569]; IL4R [PMID 7499365]; EPO (Y2H) [PMID 17145710]; NCK1 (IP) [PMID 16189514]; ZNRD2 (Y2H) [PMID 17145710, 17353931]; CFLAR (Y2H) [PMID 17145710, 17353931]; ASF1B (Y2H) [PMID 17145710, 17353931]; DNAJB11 (Y2H) [PMID 17145710, 17353931]; RET (IP) [PMID 16189514]; RASA1 (IP) [PMID 9697832, 16189514]; SPOP (Y2H) [PMID 17145710, 17353931]; PSMD10 (Y2H) [PMID 17145710, 17353931]; RAB10 (Y2H) [PMID 17145710, 17353931]